Enzyme: chorismate dehydratase
EC 4.2.1.151
Class: Lyases > Carbon-oxygen lyases > Hydro-lyases
Systematic name: chorismate hydro-lyase (3-[(1-carboxyvinyl)oxy]benzoate-forming)
Also called: MqnA

Reaction
  chorismate = 3-[(1-carboxyvinyl)oxy]benzoate + H2O

Reactions in KEGG
  Chorismate <=> 3-[(1-Carboxyvinyl)oxy]benzoate + H2O (R10666)

Substrates
  chorismate

Products
  3-[(1-carboxyvinyl)oxy]benzoate; H2O

Pathways
  Ubiquinone and other terpenoid-quinone biosynthesis (map00130)
  Metabolic pathways (map01100)
  Biosynthesis of secondary metabolites (map01110)

Comment
  The enzyme, found in several bacterial species, is part of the futalosine pathway for menaquinone biosynthesis.

Orthologs
  chorismate dehydratase (mqnA, K11782)

History
  EC 4.2.1.151 created 2014

References
  Mahanta N et al. Menaquinone biosynthesis: formation of aminofutalosine requires a unique radical SAM enzyme. J Am Chem Soc 135:15318-21 (2013) PMID:24083939
